ERK cascade ( PDGF signaling pathway )
Source: INOH, through Pathway Commons. Organism: Homo sapiens.
Genes (6): ELK1, ELK4, MAP2K1, MAP2K2, MAPK1, MAPK3
Pathway Commons derived these pairs by rule from the database's reactions. Any PMIDs belong to those reactions, and may not test the pair. Where INOH names a whole class, such as kinases, every member is listed, tested or not.

Network:
- MAP2K1 changes the state of MAPK1 [PMID 1330321, 1381507, 3287375, 7559390, 7651428, 7898932 and 983 more]; MAPK3 [PMID 1330321, 1381507, 1835084, 3287375, 7535768, 7559390 and 1109 more].
- MAP2K2 changes the state of MAPK1 [PMID 1330321, 1381507, 3287375, 7559390, 7651428, 7898932 and 154 more]; MAPK3 [PMID 1330321, 1381507, 1835084, 3287375, 7535768, 7559390 and 1099 more].
- MAPK1 changes the state of ELK1 [PMID 7588619, 7889942, 8007980, 8262053, 8386592, 8477450 and 45 more]; ELK4 [PMID 15082862, 15207816].
- MAPK3 changes the state of ELK1 [PMID 7588619, 7889942, 8007980, 8262053, 8386592, 8477450 and 45 more]; ELK4 [PMID 9130707, 15082862, 15207816, 26028036].
- MAP2K1 controls phosphorylation of MAPK1 [PMID 1330321, 1381507, 7559390, 7651428, 7898932, 7992057 and 938 more]; MAPK3 [PMID 1330321, 1381507, 1835084, 7535768, 7559390, 7651428 and 1060 more].
- MAP2K2 controls phosphorylation of MAPK1 [PMID 1330321, 1381507, 7559390, 7651428, 7898932, 7992057 and 110 more]; MAPK3 [PMID 1330321, 1381507, 1835084, 7535768, 7559390, 7651428 and 1059 more].
- MAPK1 controls phosphorylation of ELK1 [PMID 7588619, 7889942, 8007980, 8262053, 8386592, 8477450 and 42 more]; ELK4 [PMID 15207816].
- MAPK3 controls phosphorylation of ELK1 [PMID 7588619, 7889942, 8007980, 8262053, 8386592, 8477450 and 42 more]; ELK4 [PMID 9130707, 15207816, 26028036].